Evaluating antioxidant treatment approaches for eosinophilic chronic sinusitis
Evaluating antioxidant treatment approaches for eosinophilic chronic sinusitis. Takeshi Kusunoki, et al. Front Immunol. 2026 Jun 18;17(NA). PMC13322820, F3

Biochemical flowsheet of the unified CO-based signaling pathway of inflammation inhibition mechanisms
